MNXR192824: reaction in the MetaNetX namespace

Reaction: myristoylated ferribactin + H2O = tetradecanoate + ferribactin
Mass and charge balanced.
EC numbers: 3.5.1

The same reaction in each source database:
- MetaCyc RXN-16727: myristoylated ferribactin + H2O => ferribactin + tetradecanoate
